Pathway figure: Role of G protein subunits in the K
Paper: The β Subunit of the Heterotrimeric G Protein Triggers the Kluyveromyces lactis Pheromone Response Pathway in the Absence of the γ Subunit. Rocío Navarro-Olmos, et al. Mol Biol Cell. 2010 Feb 1;21(3):489-498. PMC2814793, F8
Automatic matches of the figure's words to Homo sapiens gene names (unchecked): GNB2, GNB4, AGA, GNB1, GNB3, GNB5

Caption: Role of G protein subunits in the K. lactis mating pathway. The three subunits of the trimeric protein play positive roles in the transmission of the pheromone stimulus. Although the Gβ subunit is the main transducer, Gα is required at some degree, and Gγ is dispensable. To be active, Gβ has to be tethered to the membrane by action of Gα and/or Gγ. Soluble Gβ is unable to activate the mating system. Gβ fused to a CCAAX motif (curved arrow) partially bypasses lack of Gα and Gγ. Gβ subunit defective in its interaction with Gα (indicated by the black star) can function only in presence of Gγ.
